A KEGG module

## Reaction steps
Step 1: L-Aspartate 4-semialdehyde => 2-Amino-4,5-dihydroxy-6-oxo-7-(phosphooxy)heptanoate. 2-Amino-4,5-dihydroxy-6-oxo-7-(phosphooxy)heptanoate <=> Glycerone phosphate + L-Aspartate 4-semialdehyde (R10673, EC 4.1.2.56); catalysed by 2-amino-4,5-dihydroxy-6-oxo-7-(phosphooxy)heptanoate synthase (griI, K18287).
Step 2: 2-Amino-4,5-dihydroxy-6-oxo-7-(phosphooxy)heptanoate => 3-Amino-4-hydroxybenzoate. 2-Amino-4,5-dihydroxy-6-oxo-7-(phosphooxy)heptanoate <=> 3-Amino-4-hydroxybenzoate + Orthophosphate + 2 H2O (R10469, EC 4.1.99.20); catalysed by 3-amino-4-hydroxybenzoic acid synthase (griH, K17835).
Step 3: 3-Amino-4-hydroxybenzoate => Grixazone B. 2 3-Amino-4-hydroxybenzoate + Acetylcysteine + 2 Oxygen <=> Grixazone B + 4 H2O + CO2 (R10720, EC 1.10.3.15); catalysed by grixazone synthase / o-aminophenol oxidase (griF, K20204).

## Required orthologs, block by block
Step 1: 2-amino-4,5-dihydroxy-6-oxo-7-(phosphooxy)heptanoate synthase (griI, K18287)
Step 2: 3-amino-4-hydroxybenzoic acid synthase (griH, K17835)
Step 3: grixazone synthase / o-aminophenol oxidase (griF, K20204)

## Logical definition
K18287 K17835 K20204

Name of this module: Grixazone biosynthesis, aspartate 4-semialdehyde => grixazone B
KEGG module M00905
Class: Pathway modules > Biosynthesis of other secondary metabolites > Biosynthesis of other bacterial compounds

## Pathways
- Biosynthesis of various other secondary metabolites (map00997)
- Metabolic pathways (map01100)
- Biosynthesis of secondary metabolites (map01110)

## References
- Suzuki H et al. Novel benzene ring biosynthesis from C(3) and C(4) primary metabolites by two enzymes. J Biol Chem 281:36944-51 (2006) doi:10.1074/jbc.M608103200
